Monuron (cpd20347) in ModelSEED biochemistry

formula C9H11ClN2O, charge 0, mass 198.0; SMILES CN(C)C(=O)Nc1ccc(Cl)cc1; InChIKey BMLIZLVNXIYGCK-UHFFFAOYSA-N

Synonyms: 1,1-Dimethyl-3-(p-chlorophenyl)urea; 3-(4-chlorophenyl)-1,1-dimethylurea; 3-(p-Chlorophenyl)-1,1-dimethylurea; N'-(4-chlorophenyl)-N,N-dimethylurea; CMU; N,N-Dimethyl-N'-(4-chlorophenyl)urea; N-(4-chlorophenyl)-N',N'-dimethylurea

KEGG C19087; MetaCyc CPD-23255; ChEBI 38214

Consumed in:
- O2 + 2 H+ + Monuron + 2 reduced [2Fe-2S]-[ferredoxin] <=> H2O + Formaldehyde + 3-(4-chlorophenyl)-1-methylurea + 2 oxidized [2Fe-2S]-[ferredoxin] (rxn55946)
- O2 + 2 H+ + Monuron + 2 Reduced-ferredoxins <=> H2O + Formaldehyde + 2 Oxidized-ferredoxins + 3-(4-chlorophenyl)-1-methylurea (rxn57650)
- H2O + H+ + Monuron => CO2 + (CH3)2NH + 4-Chloroaniline (rxn60683)